Shiga Toxin
Mus musculus, Comparative Toxicogenomics Database, MeSH D022621

Shiga Toxin results in increased expression of mRNA:
- Il1b, Il6, Tnf (PMID 16687389)

Interactions in context:
- Lipopolysaccharides promotes the reaction [Shiga Toxin results in increased expression of IL1B mRNA] (PMID 16687389)
- Lipopolysaccharides promotes the reaction [Shiga Toxin results in increased expression of IL6 mRNA] (PMID 16687389)
- Lipopolysaccharides promotes the reaction [Shiga Toxin results in increased expression of TNF mRNA] (PMID 16687389)
